SPEN: innate immunity interactions
Curated in InnateDB. Organism: Homo sapiens.

- BMI1 interacts with SPEN (physical association). coimmunoprecipitation, epithelial cell, prostate gland, PMID 24457600; affinity chromatography technology, PMID 24457600
- PAK1 physically interacts with SPEN (physical interaction). two hybrid, PMID 15824732; anti bait coimmunoprecipitation, embryonic kidney cell line, PMID 15824732; anti tag coimmunoprecipitation, embryonic kidney cell line, PMID 15824732; pull down, PMID 15824732
- PLCG1 interacts with SPEN (physical association). peptide array, PMID 17474147
- Phosphorylation of SPEN by PAK1 (phosphorylation; PAK1 as enzyme, SPEN as enzyme target). protein kinase assay, PMID 15824732
- SPEN interacts with CEBPD (physical association; SPEN dna). chromatin immunoprecipitation array, keratinocyte, breast, PMID 21072181